A lipid-related gene of Mus musculus (LIPID MAPS Proteome Database).

Function: Nuclear hormone receptor. Binds estrogens with an affinity similar to that of ESR1 (ER-alpha), and activates expression of reporter genes containing estrogen response elements (ERE) in an estrogen-dependent manner. May play a role in ovarian follicular growth and maturation.
Induction: Isoforms 1 and 2 are down-regulated by 17-beta- estradiol. {ECO:0000269 PubMed:11878304}.
Ptm: Phosphorylation at Ser-87 and Ser-105 recruits NCOA1. {ECO:0000269 PubMed:10230404, ECO:0000269 PubMed:10995228}.
Similarity: Belongs to the nuclear hormone receptor family. NR3 subfamily. {ECO:0000305}.
Similarity: Contains 1 nuclear receptor DNA-binding domain. {ECO:0000255 PROSITE-ProRule:PRU00407}.
Subcellular Location: Nucleus.
Subunit: Binds DNA as a homodimer. Can form a heterodimer with ESR1. Interacts with NCOA1, NCOA3, NCOA5 and NCOA6 coactivators, leading to a strong increase of transcription of target genes. Interacts with PELP1, UBE1C and AKAP13. Interacts with DNTTIP2 (By similarity). Interacts with CCDC62 in the presence of estradiol/E2; this interaction seems to enhance the transcription of target genes. Interacts with DYX1C1. Interacts with PRMT2 (By similarity). {ECO:0000250}.
Tissue Specificity: Expressed in prostate, ovary, Leydig cells and in epithelium of the efferent ductules and of the initial segment of the epididymis. {ECO:0000269 PubMed:9607809}.
KEGG pathways: Estrogen signaling pathway; Prolactin signaling pathway
GO function: core promoter sequence-specific DNA binding (IEA); DNA binding (IDA); estrogen receptor activity (IEA); estrogen response element binding (IEA); ligand-activated sequence-specific DNA binding RNA polymerase II transcription factor activity (IEA); steroid binding (ISS); zinc ion binding (IEA)
GO process: brain development (IMP); epithelial cell maturation involved in prostate gland development (IMP); hormone-mediated apoptotic signaling pathway (IMP); intracellular estrogen receptor signaling pathway (IMP); negative regulation of androgen receptor signaling pathway (IMP); negative regulation of cell proliferation (IGI); negative regulation of epithelial cell proliferation (IMP); negative regulation of transcription from RNA polymerase II promoter (IEA); neuron migration (IMP); ovarian follicle development (IMP); positive regulation of sequence-specific DNA binding transcription factor activity (ISS); prostate gland epithelium morphogenesis (IMP); regulation of cell proliferation (IMP); uterus development (IGI); vagina development (IGI)
GO component: cytoplasm (IDA); mitochondrion (IEA); nucleus (IDA)
Domains: Estrogen receptor beta, N-terminal; Estrogen receptor beta/gamma; Nuclear hormone receptor, ligand-binding; Nuclear hormone receptor, ligand-binding, core; Oestrogen receptor/oestrogen-related receptor; Steroid hormone receptor; Zinc finger, NHR/GATA-type; Zinc finger, nuclear hormone receptor-type

Together, these records describe Esr2, estrogen receptor 2 (beta) (Mus musculus).